BRAF (v-raf murine sarcoma viral oncogene homolog B1)
Signalling relations curated in SPIKE. Organism: Homo sapiens.

- Member of: RAF (family)
- Upstream: ERK inhibits (-) BRAF by phosphorylation [Ritt 2010, PMID 19933846]
- Upstream: PIN1 activates (+) BRAF [Ritt 2010, PMID 19933846]
- Downstream: BRAF activates (+) MAP2K1 by phosphorylation [Junttila 2008, PMID 18039929]
- Downstream: BRAF activates (+) MAP2K2 by phosphorylation [Junttila 2008, PMID 18039929]
- Interacts with: PAK2 (Y2H) [PMID 20936779]; TERF1 (Y2H) [PMID 20936779]; PRKCA (IP) [PMID 16810323]; PRKCE (IP) [PMID 16810323]; YWHAB (Y2H) [PMID 15324660, 17145710, 17353931]; YWHAG (Y2H) [PMID 15324660, 17145710, 17353931]; YWHAZ (Y2H) [PMID 15161933, 17145710, 17353931]; YWHAQ (IP) [PMID 15324660, 16713569, 17353931]; RPS6KA2 (IP) [PMID 16810323]; HRAS (Y2H) [PMID 17145710]; ZHX2 (IP) [PMID 20141835]; OIP5 (Y2H) [PMID 17145710]; BRAF [PMID 16858395]; BRAF [PMID 16858395]; TIMM50 (Y2H) [PMID 12620389]; SFN [PMID 15778465]; MAP3K1 [PMID 16810323]